Organism: Xenopus laevis (African clawed frog)

Sub-pathway: S-adenosyl-L-methionine from L-methionine
Step 1 of 1: Methionine adenosyltransferase 2 subunit beta, gene mat2b, UniProt Q4QQZ4
  Function: Regulatory subunit of S-adenosylmethionine synthetase 2, an enzyme that catalyzes the formation of S-adenosylmethionine from methionine and ATP. Regulates MAT2A catalytic activity by changing its kinetic properties, increasing its affinity for L-methionine. Can bind NADP (in vitro).
  Evidence for the pathway: by similarity

Pathway: S-adenosyl-L-methionine biosynthesis (amino-acid biosynthesis) in Xenopus laevis (African clawed frog).
